TNKS: innate immunity interactions
Curated in InnateDB. Organism: Homo sapiens.

HIF1AN interacts with TNKS (physical association). anti tag coimmunoprecipitation, epithelial cell, embryonic kidney cell line, PMID 24145445
TERF1 interacts with TNKS (physical association). pull down, PMID 10988299; affinity chromatography technology, PMID 20811636; affinity chromatography technology, PMID 11739745; affinity chromatography technology, PMID 22645305; affinity chromatography technology, PMID 15133513; affinity chromatography technology, PMID 23583392; anti tag coimmunoprecipitation, PMID 20696165
TNKS interacts with LNPEP (physical association). pull down, PMID 10988299